# 3-dehydrosphinganine reductase
KEGG ortholog K04708
Symbol: KDSR, kdsr
EC: 1.1.1.102

Reactions catalysed
Sphinganine + NADP+ <=> 3-Dehydrosphinganine + NADPH + H+ (R02978)

Pathways
Sphingolipid metabolism (map00600)
Metabolic pathways (map01100)
Cornified envelope formation (map04382)

Modules
Ceramide biosynthesis (M00094)
Sphingosine biosynthesis (M00099)

Diseases
Erythrokeratodermia variabilis (H00710)

Functional classification
Enzymes > 1. Oxidoreductases > 1.1  Acting on the CH-OH group of donors > 1.1.1  With NAD+ or NADP+ as acceptor > 1.1.1.102  3-dehydrosphinganine reductase

Genes in model organisms
Homo sapiens (human): KDSR
Mus musculus (house mouse): Kdsr
Drosophila melanogaster (fruit fly): Kdsr
Caenorhabditis elegans (nematode): Y37E11AM.3
Saccharomyces cerevisiae (budding yeast): TSC10
Arabidopsis thaliana (thale cress): TSC10A, TSC10B
Rattus norvegicus (rat): Kdsr
Danio rerio (zebrafish): kdsr
Schizosaccharomyces pombe (fission yeast): SPOM_SPCC1450.15
Oryza sativa japonica (Japanese rice): 4330439

Cross-references
COG: COG0300
GO: 0047560

References
Kihara A and Igarashi Y. FVT-1 is a mammalian 3-ketodihydrosphingosine reductase with an active site that faces the cytosolic side of the endoplasmic reticulum membrane. J Biol Chem 279:49243-50 (2004) doi:10.1074/jbc.M405915200
Lee MT et al. Identification and characterization of 3-ketosphinganine reductase activity encoded at the BT_0972 locus in Bacteroides thetaiotaomicron. J Lipid Res 63:100236 (2022) doi:10.1016/j.jlr.2022.100236
